KDO2-lipid A and peptidoglycan biosynthesis (KDO-PEP-LIPASYN-PWY)

Organism: Pseudomonas aeruginosa PAO1
Source: PAMDB

Proteins:
UDP-N-acetylmuramate:L-alanyl-gamma-D-glutamyl-meso-diaminopimelate ligase (mpl, PA4020); Glucose-6-phosphate isomerase (pgi, PA4732); UDP-N-acetylmuramoyl-L-alanyl-D-glutamate--2,6-diaminopimelate ligase (murE, PA4417); Glucosamine--fructose-6-phosphate aminotransferase [isomerizing] (glmS, PA5549); 3-deoxy-D-manno-octulosonic-acid transferase (waaA, PA4988); UDP-N-acetylmuramoyl-tripeptide--D-alanyl-D-alanine ligase (murF, PA4416); UDP-N-acetylglucosamine--N-acetylmuramyl-(pentapeptide) pyrophosphoryl-undecaprenol N-acetylglucosamine transferase (murG, PA4412); Bifunctional protein glmU (glmU, PA5552); UDP-N-acetylmuramoylalanine--D-glutamate ligase (murD, PA4414); UDP-N-acetylglucosamine 1-carboxyvinyltransferase (murA, PA4450); D-alanine--D-alanine ligase B (ddlB, PA4410); D-alanine--D-alanine ligase A (ddlA, PA4201); Acyl-[acyl-carrier-protein]--UDP-N-acetylglucosamine O-acyltransferase (lpxA, PA3644); UDP-N-acetylmuramate--L-alanine ligase (murC, PA4411); Lipid-A-disaccharide synthase (lpxB, PA3643); 3-deoxy-manno-octulosonate cytidylyltransferase (kdsB, PA2979); UDP-3-O-[3-hydroxymyristoyl] N-acetylglucosamine deacetylase (lpxC, PA4406); Glutamate racemase (murI, PA4662); 2-dehydro-3-deoxyphosphooctonate aldolase (kdsA, PA3636); Tetraacyldisaccharide 4'-kinase (lpxK, PA2981); probable lauroyl acyltransferase (PA3242)

Metabolites:
Hydrogen ion; ATP; ADP; Water; NADPH; NADP+; phosphate; coenzyme A; diphosphate; acetate; acetyl-CoA; L-Alanine; D-Alanine; phosphoenolpyruvate; L-glutamate; D-glutamate; L-Glutamine; D-arabinose 5-phosphate; D-ribulose 5-phosphate; 3-deoxy-D-manno-octulosonate; β-D-glucose 6-phosphate; β-D-fructofuranose 6-phosphate; UDP-N-acetyl-α-D-glucosamine; D-glucosamine 1-phosphate; Meso-2,6-Diaminoheptanedioate; 3-deoxy-D-manno-octulosonate 8-phosphate; UDP-N-acetyl-α-D-muramate; di-trans,octa-cis-undecaprenyl phosphate; UMP; CMP; CMP-3-deoxy-α-D-manno-octulosonate; di-trans,octa-cis-undecaprenyl diphosphate; N-acetyl-α-D-glucosamine 1-phosphate; UDP; UDP-N-acetyl-α-D-muramoyl-L-alanine; UTP; CTP; UDP-N-acetyl-α-D-glucosamine-enolpyruvate; UDP-3-O-(3-Hydroxytetradecanoyl)-D-glucosamine; UDP-3-O-[(3R)-3-hydroxymyristoyl]-N-acetyl-α-D-glucosamine; UDP-N-acetyl-α-D-muramoyl-L-alanyl-D-glutamate; UDP-2,3-bis(O-(3R)-3-Hydroxymyristoyl)-alpha-D-glucosamine; 2,3-bis[(3R)-3-hydroxymyristoyl]-α-D-glucosaminyl 1-phosphate; UDP-N-Acetylmuramoyl-L-alanyl-D-glutamyl-meso-2,6-diaminoheptanedioate; UDP-N-acetyl-α-D-muramoyl-L-alanyl-γ-D-glutamyl-meso-2,6-diaminopimeloyl-D-alanyl-D-alanine; lipid A disaccharide; (2-N,3-O-bis(3-Hydroxytetradecanoyl)-4-O-phosphono-beta-D-glucosaminyl)-(1->6)-(2-N,3-O-bis(3-hydroxytetradecanoyl)-beta-D-glucosaminyl phosphate); undecaprenyldiphospho-N-acetylmuramoyl-L-alanyl-γ-D-glutamyl-meso-2,6-diaminopimeloyl-D-alanyl-D-alanine; α-Kdo-(2→6)-lipid IVA; α-Kdo-(2->4)-α-Kdo-(2->6)-lipid IVA; α-Kdo-(2->4)-α-Kdo-(2->6)-(lauroyl)-lipid IVA; α-D-Kdo-(2→4)-α-D-Kdo-(2→6)-lipid A; Kdo2-(palmitoleoyl)-lipid IVA; (Kdo)2-lipid A, cold adapted; ditrans,octacis-undecaprenyldiphospho-N-acetyl-(N-acetylglucosaminyl)muramoyl-L-alanyl-γ-D-glutamyl-meso-2,6-diaminopimeloyl-D-alanyl-D-alanine; a peptidoglycan dimer (meso-diaminopimelate containing); a peptidoglycan with D,D cross-links (meso-diaminopimelate containing)